11 reactions in ModelSEED biochemistry, ordered through shared intermediates.

1. RXN-10875.c (rxn21173): 3-phosphoadenylylsulfate + Brassinolide <=> Adenosine 3-5-bisphosphate + Brassinolide-Sulfates
2. RXN-10876.c (rxn21174): 3-phosphoadenylylsulfate + Castasterone <=> Adenosine 3-5-bisphosphate + Castasterone-Sulfates
3. RXN-11540.c (rxn21921): O2 + Castasterone + Donor-H2 <=> H2O + 26-Hydroxycastasterone + Acceptor
4. RXN-11541.c (rxn21922): O2 + Brassinolide + Donor-H2 <=> H2O + 26-Hydroxybrassinolide + Acceptor
5. RXNQT-4397.c (rxn27090): Brassinolide + UDP-GLUCOSE <=> UDP + H+ + brassinolide-23-O-glucoside. EC 2.4.1.-; dG'0 -2.6 +/- 0.5 kcal/mol (eQuilibrator)
6. RXNQT-4397.c.metaexp.CPD-12575 (rxn37544): UDP-glucose + Brassinolide <=> UDP + H+ + brassinolide-23-O-glucoside. EC 2.4.1.-; dG'0 -2.0 +/- 0.6 kcal/mol (eQuilibrator)
7. RXNQT-4398.c (rxn27092): Castasterone + UDP-GLUCOSE <=> UDP + H+ + castasterone-23-O-glucoside. EC 2.4.1.-; dG'0 -2.6 +/- 0.5 kcal/mol (eQuilibrator)
8. RXNQT-4398.c.metaexp.CPD-12575 (rxn37545): UDP-glucose + Castasterone <=> UDP + H+ + castasterone-23-O-glucoside. EC 2.4.1.-; dG'0 -2.0 +/- 0.6 kcal/mol (eQuilibrator)
9. unnamed reaction (rxn43268): 3-phosphoadenylylsulfate + Castasterone <=> Adenosine 3-5-bisphosphate + H+ + castasterone 22-O-sulfate
10. unnamed reaction (rxn45601): 3-phosphoadenylylsulfate + Brassinolide <=> Adenosine 3-5-bisphosphate + H+ + brassinolide 22-O-sulfate
11. unnamed reaction (rxn46580): O2 + Castasterone + Reduced flavin <=> H2O + H+ + Flavin + 26-Hydroxycastasterone

These steps belong to the MetaCyc pathway brassinosteroids inactivation.
Classes: Plant Hormone Degradation; Inactivation; Hormone Degradation; Activation/Inactivation/Interconversion; Metabolic Clusters; Degradation/Utilization/Assimilation